Organism: Homo sapiens

Components:
1. RPN1 (Dolichyl-diphosphooligosaccharide--protein glycosyltransferase subunit 1, UniProt P04843), 1 copy
2. RPN2 (Dolichyl-diphosphooligosaccharide--protein glycosyltransferase subunit 2, UniProt P04844), 1 copy
3. OST4 (Dolichyl-diphosphooligosaccharide--protein glycosyltransferase subunit 4, UniProt P0C6T2), 1 copy
4. DDOST (Dolichyl-diphosphooligosaccharide--protein glycosyltransferase 48 kDa subunit, UniProt P39656), 1 copy
5. TMEM258 (Dolichyl-diphosphooligosaccharide--protein glycosyltransferase subunit TMEM258, UniProt P61165), 1 copy
6. DAD1 (Dolichyl-diphosphooligosaccharide--protein glycosyltransferase subunit DAD1, UniProt P61803), 1 copy
7. TUSC3 (Dolichyl-diphosphooligosaccharide--protein glycosyltransferase subunit TUSC3, UniProt Q13454)
8. STT3B (Dolichyl-diphosphooligosaccharide--protein glycosyltransferase subunit STT3B, UniProt Q8TCJ2), 1 copy

EC: 2.4.99.18
Rhea reactions: RHEA:22980
PDB structures: 6S7T
EMDB maps: EMD-10112
hu.MAP: huMAP3_01189.1, huMAP3_00538.1
Evidence: biological system reconstruction evidence based on inference from background scientific knowledge used in manual assertion (ECO:0005547)
References: PMID 31831667, PMID 27085638, PMID 32316603

Complex: Oligosaccharyltransferase complex B, TUCS3 variant
Complex Portal accession: CPX-8738
Also called: OST-B complex; STT3B Oligosaccharyltransferase complex; STT3B complex

Oligosaccharyl transferase (OST) complex that catalyzes the initial transfer of a defined glycan (Glc3Man9GlcNAc2 in eukaryotes) from the lipid carrier dolichol-pyrophosphate to an asparagine residue within an Asn-X-Ser/Thr consensus motif in nascent polypeptide chains, the first step in protein N-glycosylation. N-glycosylation occurs post-translocationally. The OST-B complex binds MLEC (Q14165) which associates with misfolded glycoproteins and guides these to the proteasome for degradation suggesting that the complex may encounter a relatively high number of unfolded glycoproteins

Gene Ontology: oligosaccharyl transferase activity (GO:0004576); protein N-linked glycosylation (GO:0006487); endoplasmic reticulum membrane (GO:0005789); oligosaccharyltransferase complex (GO:0008250)